N-n-propylnorapomorphine
Homo sapiens, Comparative Toxicogenomics Database, MeSH C009074

N-n-propylnorapomorphine affects the secretion of protein:
- GH1 (PMID 1107835)
